EC 3.7.1.23: maleylpyruvate hydrolase (BRENDA)
Reaction: 3-maleylpyruvate + H2O = Maleate + pyruvate
Class: Hydrolases > Acting on carbon-carbon bonds > In ketonic substances
Synonyms: hbzF, maleylpyruvate hydrolase, maleylpyruvate hydrolase I, maleylpyruvate hydrolase II, Mph, MPH11
MetaCyc pathways: 2,5-xylenol and 3,5-xylenol degradation; gentisate degradation II

Protein in Pseudomonas alcaligenes: hbzF (Q0QFQ3) [Liu 2013]; studied in [Poh 1988, Bayly 1980]
Natural substrates and products in Pseudomonas alcaligenes: 3-maleylpyruvate + H2O -> maleate + pyruvate [Liu 2013, Poh 1988]; 3-maleylpyruvate + H2O -> maleate + pyruvate (100% activity) [Bayly 1980]
Substrates and products in Pseudomonas alcaligenes: 6-bromomaleylpyruvate + H2O -> 2-bromomaleate + pyruvate (130% activity compared to 3-maleylpyruvate) [Bayly 1980]; 6-chloromaleylpyruvate + H2O -> 2-chloromaleate + pyruvate (130% activity compared to 3-maleylpyruvate) [Bayly 1980]; 6-ethylmaleylpyruvate + H2O -> 2-ethylmaleate + pyruvate (60% activity compared to 3-maleylpyruvate) [Bayly 1980]; 6-fluoromaleylpyruvate + H2O -> 2-fluoromaleate + pyruvate (100% activity compared to 3-maleylpyruvate) [Bayly 1980]; 6-methylmaleylpyruvate + H2O -> 2-methylmaleate + pyruvate (110% activity compared to 3-maleylpyruvate) [Bayly 1980]; 6-propylmaleylpyruvate + H2O -> 2-propylmaleate + pyruvate (10% activity compared to 3-maleylpyruvate) [Bayly 1980]; no activity against either fumarylpyruvate, maleylacetoacetate, or fumarylacetoacetate [Bayly 1980]
Metals and ions in Pseudomonas alcaligenes: Mn2+ (addition of Mn2+ at 0.05 or 0.1 mM enhances the enzyme activity by 30%) [Liu 2013]; Mn2+ (activates) [Bayly 1980]
Inhibitors (-) in Pseudomonas alcaligenes: Cd2+ (complete inhibition at 1 mM) [Liu 2013]; Co2+ (complete inhibition at 1 mM) [Liu 2013]; Cu2+ (complete inhibition at 1 mM) [Liu 2013]; Ni2+ (complete inhibition at 1 mM) [Liu 2013]
KM in Pseudomonas alcaligenes: 0.0199 mM for 3-maleylpyruvate (at pH 7.6 and 30°C) [Liu 2013]; 0.014 mM for 3-maleylpyruvate (pH and temperature not specified in the publication) [Bayly 1980]
Specific activity in Pseudomonas alcaligenes: 0.17 µmol/min/mg (crude extract, pH and temperature not specified in the publication) [Bayly 1980]; 8.8 µmol/min/mg (after 52fold purification, pH and temperature not specified in the publication) [Bayly 1980]
Expression in Pseudomonas alcaligenes: neither 3-hydroxybenzoate nor gentisate can induce the synthesis of maleylpyruvate hydrolase II [Poh 1988]
Subunits in Pseudomonas alcaligenes: homodimer (2 * 33000, SDS-PAGE) [Liu 2013, Bayly 1980]
Molecular weight in Pseudomonas alcaligenes: 33000 Da (2 * 33000, SDS-PAGE) [Liu 2013, Bayly 1980]; 77000 Da (gel filtration) [Liu 2013, Bayly 1980]
pH optimum in Pseudomonas alcaligenes: 7.6 [Liu 2013]; 7.2-7.7 [Bayly 1980]
Temperature optimum in Pseudomonas alcaligenes: 30 °C [Liu 2013]
Storage in Pseudomonas alcaligenes: -80°C, with 50% (v/v) glycerol, 20 days, 38% loss of activity [Liu 2013]; -80°C, with 50% (v/v) glycerol, 50 days, 73% loss of activity [Liu 2013]; 4°C, with 5% (v/v) glycerol, 10 days, 50% loss of activity [Liu 2013]; 4°C, with 5% (v/v) glycerol, 40 days, 79% loss of activity [Liu 2013]
Cloning in Pseudomonas alcaligenes: expressed in Escherichia coli BL21(DE3) cells [Liu 2013]
Purification in Pseudomonas alcaligenes: Ni Sepharose column chromatography [Liu 2013]; ammonium sulfate precipitation, DEAE-cellulose column chromatography, Sephadex G-150 gel filtration, DEAE-Sephadex A50 gel filtration, and triethylanilnoethyl-cellulose column chromatography [Bayly 1980]
Names used in Pseudomonas alcaligenes: hbzF [Liu 2013]; maleylpyruvate hydrolase [Liu 2013]; Mph [Liu 2013]; maleylpyruvate hydrolase I [Poh 1988]; maleylpyruvate hydrolase II [Poh 1988]; MPH11 [Bayly 1980]

Protein in Sphingobium sp. SYK-6: G2IPX5 [Hong 2019]
Natural substrates and products in Sphingobium sp. SYK-6: 3-maleylpyruvate + H2O -> maleate + pyruvate [Hong 2019]
KM in Sphingobium sp. SYK-6: 0.1662 mM for 3-maleylpyruvate (pH 7.2, 23°C) [Hong 2019]
kcat in Sphingobium sp. SYK-6: 0.063 s-1 for 3-maleylpyruvate (pH 7.2, 23°C) [Hong 2019]
Subunits in Sphingobium sp. SYK-6: dimer [Hong 2019]
Crystal structure in Sphingobium sp. SYK-6: sitting-drop vapor-diffusion technique at 20°C. Crystal structures of both the apo and pyruvate-manganese ion-bound enzymes [Hong 2019]
Names used in Sphingobium sp. SYK-6: SLG_11280 [Hong 2019]

Protein in Pseudomonas alcaligenes NCIB 9867: studied in [Bayly 1980]
Natural substrates and products in Pseudomonas alcaligenes NCIB 9867: 3-maleylpyruvate + H2O -> maleate + pyruvate (100% activity) [Bayly 1980]
Substrates and products in Pseudomonas alcaligenes NCIB 9867: 6-bromomaleylpyruvate + H2O -> 2-bromomaleate + pyruvate (130% activity compared to 3-maleylpyruvate) [Bayly 1980]; 6-chloromaleylpyruvate + H2O -> 2-chloromaleate + pyruvate (130% activity compared to 3-maleylpyruvate) [Bayly 1980]; 6-ethylmaleylpyruvate + H2O -> 2-ethylmaleate + pyruvate (60% activity compared to 3-maleylpyruvate) [Bayly 1980]; no activity against either fumarylpyruvate, maleylacetoacetate, or fumarylacetoacetate [Bayly 1980]

Protein in Pseudomonas alcaligenes NCIMB 9867: hbzF (Q0QFQ3) [Liu 2013]
Natural substrates and products in Pseudomonas alcaligenes NCIMB 9867: 3-maleylpyruvate + H2O -> maleate + pyruvate [Liu 2013]

Protein in Pseudomonas alcaligenes P25X1: studied in [Poh 1988]
Natural substrates and products in Pseudomonas alcaligenes P25X1: 3-maleylpyruvate + H2O -> maleate + pyruvate [Poh 1988]

References:
[Liu 2013] Liu, K.; Liu, T.T.; Zhou, N.Y. HbzF catalyzes direct hydrolysis of maleylpyruvate in the gentisate pathway of Pseudomonas alcaligenes NCIMB 9867 (2013), Appl. Environ. Microbiol., 79, 1044-1047.
[Poh 1988] Poh, C.L.; Bayly, R.C. Regulation of isofunctional enzymes in Pseudomonas alcaligenes mutants defective in the gentisate pathway (1988), J. Appl. Bacteriol., 64, 451-458.
[Bayly 1980] Bayly, R.C.; Chapman, P.J.; Dagley, S.; Di Berardino, D. Purification and some properties of maleylpyruvate hydrolase and fumarylpyruvate hydrolase from Pseudomonas alcaligenes (1980), J. Bacteriol., 143, 70-77.
[Hong 2019] Hong, H.; Seo, H.; Kim, K. Structural insights into a maleylpyruvate hydrolase from Sphingobium sp. SYK-6, a bacterium degrading lignin-derived aryls (2019), Biochem. Biophys. Res. Commun., 514, 765-771 .